Permethrin
Channa striata, Comparative Toxicogenomics Database, MeSH D026023

Permethrin results in decreased activity of protein:
- LDH (PMID 10576906)
